Type: chemical
Organism: Homo sapiens

Targets:
1. [this chemical] down-regulates PI3K (complex) by chemical inhibition. Other
2. [this chemical] down-regulates PIK3CA by chemical inhibition. Other
3. [this chemical] down-regulates PIK3CB by chemical inhibition. Other
4. [this chemical] down-regulates PIK3CD by chemical inhibition. Other
5. [this chemical] down-regulates PIK3CG by chemical inhibition. Other

Regulator: PIK-90
Identifier: CID:6857685